Curated chemical-gene interactions, Comparative Toxicogenomics Database (part 1 of 5)
Organism: Homo sapiens

The compound results in decreased expression of mRNA:
- AASS, ABAT, ABCA8, ABCC6, ABCC6P1, ACSM5, ACY1, ADH4, ADH6, AFM, AGMO, AGXT2, ALDH8A1, ALDOB, ALPL, ANXA10, APOA4, ARG1, ASGR2, ASPDH, BCHE, BRSK1, BTBD16, BTG1, C11orf24, C8A, C8B, C8G, CA5A, CALML4, CAPN5, CBS, CCN2, CDC20B, CFB, CFH, CGN, CIDEB, CLRN3, COX6A2, CPN1, CPS1, CTH, CYP2A6, CYP2A7, CYP2C18, CYP4F2, CYP7A1, DAO, DCXR, DDT, DDTL, DPYS, ENTPD8, ERP27, ESPN, ESRRG, ETNK2, F10, F12, F7, FAM111A, FGFR3, FMO5, FUOM, FYN, G0S2, G6PC1, GBA3, GCHFR, GPER1, GPT, HAGH, HJV, HLA-DRA, HPN, IGFBP2, IL22RA1, INHBE, INSIG1, ISG20, IYD, KLKB1, KMO, LEAP2, LINGO4, LIPG, LRRC8A, MASP2, MATN2, MFSD2A, MID1IP1, MOGAT3, MS4A10, MTMR11, MTSS1, NOX4, NT5E, OTC, PCK2, PCSK6, PFKFB1, PI4K2B, PKLR, PLA2G12B, PLCXD1, PON1, PPP1R1A, PPP1R3C, PRG4, PROC, PROZ, RDH5, RIMS2, RNF125, RORA, SC5D, SCP2, SERPINA4, SERPINF1, SHD, SKAP1, SLC22A1, SLC22A10, SLC22A7, SLC22A9, SLC28A1, SLC37A4, SLC38A3, SLC51A, SLC67A1-AS, SOX13, SPARCL1, SPP2, ST6GAL1, STC1, SYT7, THRSP, TKFC, TM6SF2, TMEM41A, TMEM86B, TMPRSS6, TP53INP2, TPR, TRIB3, TUBB2A, VPS37D, WDR72 (PMID 25572481)
- AGRN, ATP2B1, C16orf46, CALCRL, CD1A, CDR2L, CTTNBP2, DMPK, DMWD, FAM241A, FUT7, GOLGA8A, GPD1L, H2BC5, HLX, IL1R1, IL1RAP, IPCEF1, KIAA0040, KIFC2, LELP1, LRP11, MAN1C1, MAP3K6, MAP4K1, METRN, MGAT4C, MYORG, NDRG2, NUDT7, PALD1, PDLIM2, PDLIM4, PHETA1, PHLDA2, PON2, QPRT, RAB15, RAP1GAP, REPS2, RFXAP, SELPLG, SSMEM1, TACSTD2, TBL1X, TMEM14A, TNFSF12, TNS1, ZBTB7B (PMID 16982809)
- ADCY1, ARHGEF10, ARLN, ATOSA, CDK6, COCH, CTTN, ENTPD7, GOLIM4, INSIG2, LTN1, MAN1A2, NEDD9, NREP, NUAK1, ORAI3, PDIA5, RO60, RPS27L, RXRA, SLC25A20, SLC27A2, SLCO2B1, SORL1, SULF2, TP53INP1, VWCE, WDR7, WWC2 (PMID 25596134)
- ANAPC10, APAF1, CASP3, CASP4, CCNC, CCNL1, CDK7, CEP43, CETN3, DAP3, NRP1, RAN, STAMBP (PMID 17639046)
- CCL3, HSD11B1, RETN, SLC2A1 (PMID 17148569)
- BIRC5, CFLAR, XIAP (PMID 19467017)
- BMI1, PECAM1 (PMID 19955217)
- NOS2, PPARG (PMID 34699766)
- ACAT1 (PMID 15381068)
- ACE2 (PMID 32808185)
- ATP5F1B (PMID 20860658)
- BCL2 (PMID 19056168)
- CCND1 (PMID 22684020)
- CX3CR1 (PMID 19850645)
- CYP2C8 (PMID 31233785)
- DLK1 (PMID 22763116)
- E2F4 (PMID 16505226)
- FN1 (PMID 15908479)
- ICAM1 (PMID 19417127)
- LDLR (PMID 23150725)
- LEP (PMID 10548525)
- MMP9 (PMID 20021931)
- MYC (PMID 19462893)
- NCF2 (PMID 17255338)
- PTGS2 (PMID 20545118)
- RARRES2 (PMID 29653259)
- SELP (PMID 18093596)
- SERPINE1 (PMID 10364093)
- SLC27A1 (PMID 15619071)
- SOD2 (PMID 23964924)
- TGFB1 (PMID 18953895)

The compound results in increased expression of mRNA:
- AADAC, ABCC2, ADGRG1, ALAS1, ALDH3A2, ANGPTL4, ATP2B4, CCT2, CD70, CPT1A, CYP1A1, CYP1A2, CYP1B1, EEIG1, FSTL1, FXYD5, GAR1, GCLM, GNL3, GYPC, HADHB, HTR3A, IARS1, ISCA1, LAMA4, MAPRE3, MBL2, MLKL, NDUFAF2, PEX11A, PLIN1, PLIN4, PLPP1, POLR1E, POR, PPIL6, PTPRE, RAP1GAP, RASD2, RINL, RPL15, SERINC2, SLC22A5, SLC25A26, SLC25A30, SLC27A2, SLC29A4, SLC51B, SLCO2A1, SOHLH2, SOX4, SPINK1, SRPX, SRXN1, STX3, TMEM171, TNFRSF21, TRPM8, UGT1A1, UGT1A3, VNN1, WDR12 (PMID 25572481)
- ADA, AGPAT4, AJAP1, ALDH1A2, APLP2, B3GNT4, BAG2, CARD14, CD1D, CD300A, CD300LB, CD300LF, COL5A3, DCSTAMP, DHRS3, DHRS9, DNAJC5B, EHF, EML4, ETS2, FAR2, FBXO15, FN1, GABARAPL1, GDF15, GUSB, HIPK2, INPP5F, ITGAE, LAIR1, LDLRAD4, LILRA1, NRIP1, OLR1, OMA1, PAPSS2, PLBD1, PLPP3, PRAM1, RAB20, RBKS, RBP1, RDH10, RFLNB, RHOBTB3, RPIA, SEL1L3, SIGLEC17P, SIRPB1, SLC26A11, SLITRK4, SNAI3, TBC1D2, TBL2, TGM2, THBS3, WFS1 (PMID 16982809)
- AGRP, ARFGEF2, ATF3, CTH, DDIT3, DUSP5, ELK4, FGR, FOSL1, GADD45A, GPAT3, KEAP1, MDM2, OSGIN1, PPM1D, RIT1, RLF, SCAMP1, SH3TC1, SIK1, SLC2A1, SLC3A2, TIPARP, USP3, VEGFB (PMID 25596134)
- BAD, BAK1, BAX, BCL2L1, CDK4, CDKN1A, DAP, DDX41, DEDD, G0S2, LTBR, NBL1, PPM1G, PPP1R15A, PPP2R1A, RAB1B, TGFB1, TP53 (PMID 17639046)
- ACOT2, EHHADH, GPAM, MTTP, NR1I3, SLC27A1, SOD1 (PMID 35337807)
- ABCA1, APOE, SCARB1 (PMID 16386711)
- ACOX1, LIPC, LIPE (PMID 23150725)
- CDH1, FAS, GSN (PMID 22684020)
- ABCB1, CYP2C9 (PMID 31233785)
- ABCG2, GCM1 (PMID 27879033)
- ADIPOQ, PPARG (PMID 15277403)
- CAV1, NR1H3 (PMID 15314095)
- CES1, PLIN2 (PMID 15381068)
- CIDEC, COL1A1 (PMID 17148569)
- FASN, SREBF1 (PMID 16806087)
- HK2, PDK4 (PMID 15619071)
- LEP, LPL (PMID 12814394)
- PIK3R1, UCP2 (PMID 10548525)
- PPARGC1A, SLC2A4 (PMID 15864539)
- ABCG1 (PMID 35575305)
- ADIPOR2 (PMID 16609881)
- ATP2A2 (PMID 18053798)
- CAT (PMID 19631733)
- CD36 (PMID 15183127)
- CEBPA (PMID 29787037)
- CGB3 (PMID 15941851)
- COMMD5 (PMID 18949406)
- CPT1B (PMID 21559208)
- CYP2J2 (PMID 24021950)
- CYP3A4 (PMID 12642470)
- EDNRB (PMID 20516393)
- FABP4 (PMID 15273253)
- FGF21 (PMID 21720023)
- HGF (PMID 29408570)
- HMOX1 (PMID 24793810)
- HSPA5 (PMID 15525695)
- INS (PMID 18155663)
- LRP1 (PMID 22040807)
- NDN (PMID 16505226)
- PCK1 (PMID 14739078)
- PPARD (PMID 17310221)
- PRODH (PMID 17535976)
- PTEN (PMID 12670479)
- SCD (PMID 15855323)
- SERPINE1 (PMID 21757225)
- SOD2 (PMID 17255338)
- STAR (PMID 20003221)
- TFAP2A (PMID 30382123)
- TFF1 (PMID 17453334)
- TMPRSS2 (PMID 32808185)
- TNFRSF10B (PMID 18164688)

The compound results in increased expression of protein:
- MT-CO1, NFE2L2, NQO1, PPARGC1A, SDHA, SOD1, TFAM (PMID 24374061)
- ABCA1, CD36, SCARB1 (PMID 15183127)
- CAV2, CDH1, CSN2 (PMID 16806087)
- BECN1, LAMP1 (PMID 21376716)
- CDKN1A, CDKN1B (PMID 20210794)
- ABCG2 (PMID 27879033)
- ADIPOQ (PMID 15991021)
- ADIPOR2 (PMID 16609881)
- APOE (PMID 16386711)
- ATP2A2 (PMID 20816668)
- BAX (PMID 17461445)
- CAV1 (PMID 15314095)
- CD86 (PMID 17475839)
- CYP2B6 (PMID 12642470)
- CYP3A4 (PMID 31233785)
- EDNRB (PMID 20516393)
- FABP4 (PMID 35575305)
- GSN (PMID 17535976)
- HGF (PMID 29408570)
- HMOX1 (PMID 24793810)
- HSPA5 (PMID 15525695)
- IL10 (PMID 17822917)
- IRS2 (PMID 16204373)
- ITGA5 (PMID 19467017)
- LEP (PMID 18394743)
- LRP1 (PMID 22040807)
- PINK1 (PMID 27553674)
- PPARG (PMID 17030193)
- PTEN (PMID 12670479)
- RDH10 (PMID 16982809)
- SLC2A4 (PMID 15864539)
- SQSTM1 (PMID 36972168)
- TNFRSF10B (PMID 18164688)
- TP53 (PMID 17639046)
- UCP2 (PMID 17255338)

The compound affects the expression of protein:
- ANXA1, ANXA2, CA1, CA2, CAT, CAVIN1, COL6A1, COL6A2, CRYAB, CYB5A, ENO1, F2, FABP5, FGG, FLNA, FTL, GAPDH, GNB1, GNB3, GSN, HSP90B1, HSPB1, IGKC, ITGA2B, ITGB3, LAMB2, LASP1, LGALS1, LMNA, MSN, MYH9, NID1, P4HB, PDIA3, PRDX2, SOD2, TF, TPM3, TPM4, TUBB1, VIM (PMID 19556978)
- IFNG, IL4 (PMID 17445473)

The compound results in decreased expression of protein:
- CCNA2, CCNB1, CCND3, CCNE1, CDK2, CDKN1A (PMID 15729575)
- CCND1, CCND2, CDK4, PCNA (PMID 20210794)
- CCR7, CD1A, CD80 (PMID 17475839)
- BCL2, TP53 (PMID 17018897)
- CRP, SELE (PMID 16002742)
- FN1, SP1 (PMID 15908479)
- IL18, IL6 (PMID 16644639)
- ADRB3 (PMID 17970706)
- CFLAR (PMID 18164688)
- CHRNA4 (PMID 19139119)
- CXCL8 (PMID 11397815)
- INS (PMID 15089784)
- MKI67 (PMID 19955217)
- MYC (PMID 19462893)
- NCF2 (PMID 17255338)
- PPARG (PMID 28853159)
- RELA (PMID 20021931)
- RETN (PMID 17148569)
- SERPINE1 (PMID 17932317)
- SOD2 (PMID 23964924)
- TGFB1 (PMID 18953895)

The compound results in decreased activity of protein:
- SLC10A1, SLCO1B1, SLCO1B3, UGT1A3, UGT2B7 (PMID 39023798)
- CYP2C8, CYP2D6, CYP3A4 (PMID 12642470)
- CYP17A1, HSD3B2 (PMID 15072549)
- MAOA, MAOB (PMID 22282722)
- ABCB11 (PMID 20829430)
- ABCC2 (PMID 22646477)
- ATP2A2 (PMID 18053798)
- CASP3 (PMID 17255338)
- TBXA2R (PMID 16499875)

The compound results in increased phosphorylation of protein:
- INSR, IRS1 (PMID 31270305)
- MAPK1, MAPK3 (PMID 19139119)
- AKT1 (PMID 16204373)
- EGFR (PMID 18507034)
- GSK3B (PMID 25796170)
- NOS3 (PMID 16527820)
- RB1 (PMID 20210794)
- TSC2 (PMID 17597835)

The compound results in increased activity of protein:
- CASP3, CASP9 (PMID 17506947)
- HSD11B1 (PMID 17555498)
- HSD11B2 (PMID 31927052)
- PCK1 (PMID 14739078)
- PPARG (PMID 12814394)
- SCD (PMID 15855323)
- SOD2 (PMID 17255338)
- XBP1 (PMID 20816668)

The compound binds to protein:
- PPARA, PPARD, PPARG (PMID 11779144)
- RXRA, RXRB, RXRG (PMID 23843199)
- MED1 (PMID 28611668)

The compound affects the expression of mRNA:
- ANXA2, CRYAB, FTMT (PMID 19556978)
- ADIPOR1 (PMID 15991021)
- NAMPT (PMID 23315983)
- PLIN2 (PMID 38117326)

The compound results in decreased phosphorylation of protein:
- AKT1 (PMID 16425225)
- CREB1 (PMID 15908479)
- NFKBIA (PMID 11397815)
- PTK2 (PMID 16775433)
- RB1 (PMID 21376716)
- RPS6KB1 (PMID 17597835)

The compound results in increased expression of:
- RARB, RXRA (PMID 15254749)
- CAV1 (PMID 18507034)
- FABP4 (PMID 17993761)
- IDE (PMID 21765445)
- PPARG (PMID 17018897)

The compound affects the localization of protein:
- CX3CL1, CX3CR1 (PMID 19850645)
- NR1I2 (PMID 31233785)
- PPARG (PMID 22321707)
- RELA (PMID 11397815)

The compound results in decreased secretion of protein:
- IGF1 (PMID 17122083)
- INS (PMID 18541328)
- MMP9 (PMID 20021931)
- SERPINE1 (PMID 10364093)
- TNF (PMID 20003221)

The compound results in increased secretion of protein:
- ADIPOQ (PMID 15277403)
- CGB3 (PMID 19497422)
- IL1B (PMID 34699766)
- LEP (PMID 12814394)

The compound affects the activity of protein:
- NFE2L2, PPARG, TP53, XBP1 (PMID 25596134)

The compound results in increased activity of promoter:
- ADIPOR2 (PMID 16609881)
- LRP1 (PMID 22040807)

The compound results in decreased susceptibility to protein:
- CCL5, CXCL12 (PMID 18158351)

The compound results in increased susceptibility to protein:
- INS (PMID 15730735)
- TNF (PMID 17639046)

The compound results in increased cleavage of protein:
- CASP3 (PMID 19482836)

The compound results in increased phosphorylation of protein modified form:
- INSR (PMID 25796170)

The compound affects the transport of protein:
- LPL (PMID 16896939)

The compound binds to protein modified form:
- MED1 (PMID 19452630)

The compound affects the expression of:
- PPARG (PMID 15254749)

The compound results in increased activity of protein alternative form:
- PPARG (PMID 23563205)

The compound results in increased expression of mRNA alternative form:
- PPARG (PMID 20860658)

The compound results in decreased expression of:
- RUNX2 (PMID 17993761)

The compound results in decreased expression of mRNA alternative form:
- TBXA2R (PMID 16499875)

The compound results in decreased expression of protein alternative form:
- TPM3 (PMID 19369484)

Interactions in context:
- ABCA1 protein alternative form affects the susceptibility to the compound (PMID 18215356)
- [the compound co-treated with [Ascorbic Acid co-treated with beta-glycerophosphoric acid co-treated with Dexamethasone co-treated with INS protein]] results in increased expression of ABCA1 protein (PMID 25932594)
- [the compound co-treated with Atorvastatin] results in increased expression of ABCA1 protein (PMID 15183127)
- the compound inhibits the reaction [ABCB11 protein results in increased transport of Taurocholic Acid] (PMID 24014644)
- the compound inhibits the reaction [T 0070907 results in decreased expression of ABCG2 mRNA] (PMID 27879033)
- Orlistat inhibits the reaction [[the compound co-treated with TF protein co-treated with INS protein co-treated with Dexamethasone co-treated with 1-Methyl-3-isobutylxanthine co-treated with Hydrocortisone co-treated with Triiodothyronine] results in increased expression of ACACA mRNA] (PMID 33476690)
- [the compound co-treated with TF protein co-treated with INS protein co-treated with Dexamethasone co-treated with 1-Methyl-3-isobutylxanthine co-treated with Hydrocortisone co-treated with Triiodothyronine] results in increased expression of ACACA mRNA (PMID 33476690)
- Rosmarinic Acid inhibits the reaction [[the compound co-treated with TF protein co-treated with INS protein co-treated with Dexamethasone co-treated with 1-Methyl-3-isobutylxanthine co-treated with Hydrocortisone co-treated with Triiodothyronine] results in increased expression of ACACA mRNA] (PMID 33476690)
- the compound affects the reaction [[osteum co-treated with Palmitic Acid co-treated with Glucose co-treated with INS protein co-treated with TNF protein co-treated with IL1B protein co-treated with TNF protein] results in decreased expression of ACADSB mRNA] (PMID 32613381)
- [the compound co-treated with Oleic Acid] results in increased expression of ACOX1 mRNA (PMID 24534255)
- the compound inhibits the reaction [sodium arsenite results in increased expression of ACSL4 protein] (PMID 32593899)
- [the compound co-treated with tert-Butylhydroperoxide] results in increased expression of ADAM9 mRNA (PMID 20847119)
- the compound inhibits the reaction [tert-Butylhydroperoxide results in increased expression of ADAM9 mRNA] (PMID 20847119)
- 17 alpha-Hydroxyprogesterone Caproate inhibits the reaction [[Dexamethasone co-treated with the compound co-treated with 1-Methyl-3-isobutylxanthine co-treated with INS protein] results in increased expression of and results in increased secretion of ADIPOQ protein] (PMID 29782964)
- 17-alpha-Hydroxyprogesterone inhibits the reaction [[Dexamethasone co-treated with the compound co-treated with 1-Methyl-3-isobutylxanthine co-treated with INS protein] results in increased expression of and results in increased secretion of ADIPOQ protein] (PMID 29782964)
- 2-chloro-5-nitrobenzanilide inhibits the reaction [[Dexamethasone co-treated with the compound co-treated with 1-Methyl-3-isobutylxanthine co-treated with INS protein] results in increased expression of and results in increased secretion of ADIPOQ protein] (PMID 29782964)
- 2-chloro-5-nitrobenzanilide inhibits the reaction [the compound results in increased expression of ADIPOQ protein] (PMID 20506517)
- ADIPOQ gene SNP affects the susceptibility to the compound (PMID 15855579, 18036314)
- bis(2-ethylhexyl) 2,3,4,5-tetrabromophthalate inhibits the reaction [[Dexamethasone co-treated with the compound co-treated with 1-Methyl-3-isobutylxanthine co-treated with INS protein] results in increased expression of and results in increased secretion of ADIPOQ protein] (PMID 29782964)
- [Corticosterone co-treated with the compound co-treated with 1-Methyl-3-isobutylxanthine co-treated with INS protein] results in increased expression of and results in increased secretion of ADIPOQ protein (PMID 29782964)
- Cyproterone Acetate inhibits the reaction [[Dexamethasone co-treated with the compound co-treated with 1-Methyl-3-isobutylxanthine co-treated with INS protein] results in increased expression of and results in increased secretion of ADIPOQ protein] (PMID 29782964)
- [dexamethasone 21-phosphate co-treated with the compound co-treated with 1-Methyl-3-isobutylxanthine co-treated with INS protein] results in increased expression of and results in increased secretion of ADIPOQ protein (PMID 29782964)
- [Dexamethasone co-treated with the compound co-treated with 1-Methyl-3-isobutylxanthine co-treated with INS protein] results in increased expression of and results in increased secretion of ADIPOQ protein (PMID 29782964)
- Dicamba inhibits the reaction [[Dexamethasone co-treated with the compound co-treated with 1-Methyl-3-isobutylxanthine co-treated with INS protein] results in increased expression of and results in increased secretion of ADIPOQ protein] (PMID 29782964)
- diethyl sulfate inhibits the reaction [[Dexamethasone co-treated with the compound co-treated with 1-Methyl-3-isobutylxanthine co-treated with INS protein] results in increased expression of and results in increased secretion of ADIPOQ protein] (PMID 29782964)
- Equilin inhibits the reaction [[Dexamethasone co-treated with the compound co-treated with 1-Methyl-3-isobutylxanthine co-treated with INS protein] results in increased expression of and results in increased secretion of ADIPOQ protein] (PMID 29782964)
- [INS protein co-treated with 1-Methyl-3-isobutylxanthine co-treated with Dexamethasone co-treated with the compound] results in increased expression of ADIPOQ mRNA (PMID 31596606)
- [INS protein co-treated with 1-Methyl-3-isobutylxanthine co-treated with Dexamethasone co-treated with the compound] results in increased expression of ADIPOQ protein (PMID 31596606)
- [Melengestrol Acetate co-treated with the compound co-treated with 1-Methyl-3-isobutylxanthine co-treated with INS protein] results in increased expression of and results in increased secretion of ADIPOQ protein (PMID 29782964)
- Melengestrol Acetate inhibits the reaction [[Dexamethasone co-treated with the compound co-treated with 1-Methyl-3-isobutylxanthine co-treated with INS protein] results in increased expression of and results in increased secretion of ADIPOQ protein] (PMID 29782964)
- Mifepristone inhibits the reaction [[Dexamethasone co-treated with the compound co-treated with 1-Methyl-3-isobutylxanthine co-treated with INS protein] results in increased expression of and results in increased secretion of ADIPOQ protein] (PMID 29782964)
- N-dichlorofluoromethylthio-N',N'-dimethyl-N-p-tolylsulfamide inhibits the reaction [[Dexamethasone co-treated with the compound co-treated with 1-Methyl-3-isobutylxanthine co-treated with INS protein] results in increased expression of and results in increased secretion of ADIPOQ protein] (PMID 29782964)
- Norethindrone inhibits the reaction [[Dexamethasone co-treated with the compound co-treated with 1-Methyl-3-isobutylxanthine co-treated with INS protein] results in increased expression of and results in increased secretion of ADIPOQ protein] (PMID 29782964)
- Norgestrel inhibits the reaction [[Dexamethasone co-treated with the compound co-treated with 1-Methyl-3-isobutylxanthine co-treated with INS protein] results in increased expression of and results in increased secretion of ADIPOQ protein] (PMID 29782964)
- Orlistat inhibits the reaction [[the compound co-treated with TF protein co-treated with INS protein co-treated with Dexamethasone co-treated with 1-Methyl-3-isobutylxanthine co-treated with Hydrocortisone co-treated with Triiodothyronine] results in increased expression of ADIPOQ protein] (PMID 33476690)
- [Prednisone co-treated with the compound co-treated with 1-Methyl-3-isobutylxanthine co-treated with INS protein] results in increased expression of and results in increased secretion of ADIPOQ protein (PMID 29782964)
- [the compound co-treated with 1-Methyl-3-isobutylxanthine co-treated with Dexamethasone co-treated with Indomethacin co-treated with INS protein] results in increased expression of ADIPOQ mRNA (PMID 23086663)
- [the compound co-treated with TF protein co-treated with INS protein co-treated with Dexamethasone co-treated with 1-Methyl-3-isobutylxanthine co-treated with Hydrocortisone co-treated with Triiodothyronine] results in increased expression of ADIPOQ mRNA (PMID 33476690)
- [the compound co-treated with TF protein co-treated with INS protein co-treated with Dexamethasone co-treated with 1-Methyl-3-isobutylxanthine co-treated with Hydrocortisone co-treated with Triiodothyronine] results in increased expression of ADIPOQ protein (PMID 33476690)
- the compound promotes the reaction [[Dexamethasone co-treated with 1-Methyl-3-isobutylxanthine] results in increased expression of ADIPOQ mRNA] (PMID 19186324)
- the compound results in increased expression of and results in increased secretion of ADIPOQ protein (PMID 20506517)
- Rosmarinic Acid inhibits the reaction [[the compound co-treated with TF protein co-treated with INS protein co-treated with Dexamethasone co-treated with 1-Methyl-3-isobutylxanthine co-treated with Hydrocortisone co-treated with Triiodothyronine] results in increased expression of ADIPOQ mRNA] (PMID 33476690)
- Rosmarinic Acid inhibits the reaction [[the compound co-treated with TF protein co-treated with INS protein co-treated with Dexamethasone co-treated with 1-Methyl-3-isobutylxanthine co-treated with Hydrocortisone co-treated with Triiodothyronine] results in increased expression of ADIPOQ protein] (PMID 33476690)
- Spironolactone inhibits the reaction [[Dexamethasone co-treated with the compound co-treated with 1-Methyl-3-isobutylxanthine co-treated with INS protein] results in increased expression of and results in increased secretion of ADIPOQ protein] (PMID 29782964)
- T 0070907 inhibits the reaction [the compound results in increased expression of ADIPOQ mRNA] (PMID 30382123)
- thiocarbohydrazide inhibits the reaction [[Dexamethasone co-treated with the compound co-treated with 1-Methyl-3-isobutylxanthine co-treated with INS protein] results in increased expression of and results in increased secretion of ADIPOQ protein] (PMID 29782964)
- [Triamcinolone co-treated with the compound co-treated with 1-Methyl-3-isobutylxanthine co-treated with INS protein] results in increased expression of and results in increased secretion of ADIPOQ protein (PMID 29782964)
- Dexamethasone promotes the reaction [the compound results in increased activity of ADIPOR2 promoter] (PMID 16609881)
- Mifepristone inhibits the reaction [the compound results in increased activity of ADIPOR2 promoter] (PMID 16609881)
- [the compound co-treated with tert-Butylhydroperoxide] results in increased expression of ADM mRNA (PMID 20847119)
- the compound inhibits the reaction [tert-Butylhydroperoxide results in increased expression of ADM mRNA] (PMID 20847119)
- [INS protein co-treated with 1-Methyl-3-isobutylxanthine co-treated with Dexamethasone co-treated with the compound co-treated with bisphenol AF] results in increased expression of AGT mRNA (PMID 31596606)
- [INS protein co-treated with 1-Methyl-3-isobutylxanthine co-treated with Dexamethasone co-treated with the compound] results in increased expression of AGT mRNA (PMID 31596606)
- [the compound co-treated with tert-Butylhydroperoxide] results in decreased expression of AJUBA mRNA (PMID 20847119)
- [PPARG protein co-treated with the compound] results in decreased expression of AKR1B10 protein (PMID 27417252)
- 2-(4-morpholinyl)-8-phenyl-4H-1-benzopyran-4-one inhibits the reaction [[the compound co-treated with IAPP protein] results in increased phosphorylation of AKT1 protein] (PMID 16204373)
- 2-chloro-5-nitrobenzanilide inhibits the reaction [the compound inhibits the reaction [Glucose results in decreased phosphorylation of AKT1 protein]] (PMID 21333731)
- PTEN mRNA affects the reaction [the compound results in decreased phosphorylation of AKT1 protein] (PMID 17506947)
- [the compound co-treated with IAPP protein] results in increased phosphorylation of AKT1 protein (PMID 16204373)
- [the compound co-treated with Methamphetamine] results in increased phosphorylation of AKT1 protein (PMID 31270305)
- the compound inhibits the reaction [Arsenic Trioxide results in decreased phosphorylation of AKT1 protein] (PMID 30362509)
- the compound inhibits the reaction [Glucose results in decreased phosphorylation of AKT1 protein] (PMID 21333731)
- [Oleic Acid co-treated with the compound] results in increased expression of ALB mRNA (PMID 24534255)
- [the compound co-treated with tert-Butylhydroperoxide] results in decreased expression of AMOTL2 mRNA (PMID 20847119)
- [the compound co-treated with tert-Butylhydroperoxide] results in increased expression of ANGPTL2 mRNA (PMID 20847119)
- PPARG protein promotes the reaction [the compound results in increased expression of ANGPTL4 mRNA] (PMID 29729928)
- [the compound binds to and results in increased activity of PPARG protein] which results in increased expression of ANGPTL4 mRNA (PMID 28962521)
- [the compound co-treated with tert-Butylhydroperoxide] results in increased expression of ANKRD37 mRNA (PMID 20847119)
- the compound inhibits the reaction [tert-Butylhydroperoxide results in increased expression of ANKRD37 mRNA] (PMID 20847119)
- [Oleic Acid co-treated with the compound] results in increased expression of APOC3 mRNA (PMID 24534255)
- APOE gene polymorphism affects the susceptibility to the compound (PMID 16446752)
- the compound inhibits the reaction [Methamphetamine results in increased expression of APP protein] (PMID 31270305)
- the compound promotes the reaction [LRP1 protein results in increased uptake of APP protein] (PMID 22040807)
- [the compound co-treated with tert-Butylhydroperoxide] results in increased expression of ATF3 mRNA (PMID 20847119)
- the compound inhibits the reaction [tert-Butylhydroperoxide results in increased expression of ATF3 mRNA] (PMID 20847119)
- the compound inhibits the reaction [TNF protein results in increased expression of ATP5PF protein] (PMID 18819888)
- 2-chloro-5-nitrobenzanilide inhibits the reaction [the compound results in increased expression of BAX protein] (PMID 17461445)
- [N-(2-cyclohexyloxy-4-nitrophenyl)methanesulfonamide co-treated with the compound] results in increased expression of BAX mRNA (PMID 19056168)
- [N-(2-cyclohexyloxy-4-nitrophenyl)methanesulfonamide co-treated with the compound] results in increased expression of BAX protein (PMID 19056168)
- the compound inhibits the reaction [1-Methyl-4-phenylpyridinium results in increased expression of BAX mRNA] (PMID 17266988)
- 2-chloro-5-nitrobenzanilide inhibits the reaction [the compound results in decreased expression of BCL2 protein] (PMID 17461445)
- [N-(2-cyclohexyloxy-4-nitrophenyl)methanesulfonamide co-treated with the compound] results in decreased expression of BCL2 mRNA (PMID 19056168)
- [N-(2-cyclohexyloxy-4-nitrophenyl)methanesulfonamide co-treated with the compound] results in decreased expression of BCL2 protein (PMID 19056168)
- the compound inhibits the reaction [1-Methyl-4-phenylpyridinium results in decreased expression of BCL2 mRNA] (PMID 17266988)
- the compound inhibits the reaction [[Ascorbic Acid co-treated with beta-glycerophosphoric acid co-treated with Dexamethasone co-treated with INS protein] results in increased expression of BGLAP mRNA] (PMID 25932594)
- Tretinoin promotes the reaction [the compound results in decreased expression of BIRC5 mRNA] (PMID 19467017, 19731824)
- [the compound co-treated with tert-Butylhydroperoxide] results in increased expression of BZW1 mRNA (PMID 20847119)
- the compound inhibits the reaction [tert-Butylhydroperoxide results in increased expression of BZW1 mRNA] (PMID 20847119)
- the compound inhibits the reaction [1-Methyl-4-phenylpyridinium results in decreased expression of CASP3 protein] (PMID 17266988)
- the compound inhibits the reaction [decamethrin results in increased cleavage of CASP3 protein] (PMID 27553674)
- the compound inhibits the reaction [Glucose results in increased activity of CASP3 protein] (PMID 19767878)
- the compound promotes the reaction [Chlorpyrifos results in increased cleavage of CASP3 protein] (PMID 24793810)
- the compound promotes the reaction [PPARG protein promotes the reaction [mono-(2-ethylhexyl)phthalate results in increased activity of CASP3 protein]] (PMID 12927354)
- Tretinoin promotes the reaction [the compound results in increased activity of CASP3 protein] (PMID 19467017, 19731824)
- the compound inhibits the reaction [decamethrin results in increased activity of CASP9 protein] (PMID 27553674)
- 2-chloro-5-nitrobenzanilide inhibits the reaction [the compound results in increased expression of CAV1 mRNA] (PMID 15314095)
- Acetylcysteine inhibits the reaction [the compound results in increased expression of CAV1] (PMID 18507034)
- bisphenol A diglycidyl ether inhibits the reaction [the compound results in increased expression of CAV1 protein] (PMID 16806087)
- Cycloheximide inhibits the reaction [the compound results in increased expression of CAV1 mRNA] (PMID 15314095)
- Dactinomycin inhibits the reaction [the compound results in increased expression of CAV1 mRNA] (PMID 15314095)
- geranylgeraniol inhibits the reaction [the compound results in increased expression of CAV1 mRNA] (PMID 15314095)
- RTKI cpd inhibits the reaction [the compound results in increased expression of CAV1] (PMID 18507034)
- bisphenol A diglycidyl ether inhibits the reaction [the compound results in increased expression of CAV2 protein] (PMID 16806087)
- [the compound co-treated with tert-Butylhydroperoxide] results in decreased expression of CCL2 mRNA (PMID 20847119)
- the compound inhibits the reaction [IFNG results in increased expression of CCL2 mRNA] (PMID 21268089)
- the compound inhibits the reaction [[osteum co-treated with Palmitic Acid co-treated with Glucose co-treated with INS protein co-treated with TNF protein co-treated with IL1B protein co-treated with TNF protein] results in increased secretion of CCL2 protein] (PMID 32613381)
- [the compound co-treated with tert-Butylhydroperoxide] results in decreased expression of CCN2 mRNA (PMID 20847119)
- 2-chloro-5-nitrobenzanilide inhibits the reaction [the compound results in decreased expression of CD1A protein] (PMID 17475839)
- [Alitretinoin co-treated with the compound] results in decreased expression of CD1A protein (PMID 17475839)
- 2-chloro-5-nitrobenzanilide inhibits the reaction [[the compound co-treated with Tetradecanoylphorbol Acetate] results in increased expression of CD36 protein] (PMID 30218697)
- 2-chloro-5-nitrobenzanilide inhibits the reaction [the compound results in increased expression of CD36 protein] (PMID 19888466)
- afimoxifene inhibits the reaction [the compound results in increased expression of CD36 mRNA] (PMID 27358406)
- afimoxifene inhibits the reaction [the compound results in increased expression of CD36 protein] (PMID 27358406)

Compound: Rosiglitazone (MeSH D000077154)
